NAD+ + L-2-Amino-adipate 6-semialdehyde + H2O = NADH + L-2-Amino-adipic acid ( Lysine degradation )
Source: INOH, through Pathway Commons. Organism: Homo sapiens.
The pairs below are inferred automatically from reactions and complexes. Any citations are for those, not for the pair itself. Where INOH names a whole class, such as kinases, every member is listed, tested or not.

Network:
- Each of L-allysine, L-2-aminoadipic acid is consumed under control of AASDHPPT.
- L-allysine is used to produce L-2-aminoadipic acid.
- L-2-aminoadipic acid is used to produce L-allysine.
- AASDHPPT controls production of L-2-aminoadipic acid, L-allysine.

Genes (1): AASDHPPT
Small molecules (2): L-2-aminoadipic acid; L-allysine